Pathway: L-arginine degradation via ADI pathway
Organism: Lactococcus lactis subsp. lactis (strain IL1403) (Streptococcus lactis)

Class: Amino-acid degradation

Sub-pathway: carbamoyl phosphate from L-arginine
Step 1 of 2: Arginine deiminase, gene arcA (LL2037), UniProt P58013, EC 3.5.3.6
  L-arginine + H2O = L-citrulline + NH4(+) [RHEA:19597]
  Location: Cytoplasm
Step 2 of 2: Ornithine carbamoyltransferase, catabolic, gene arcB (LL2036), UniProt P0C2U0, EC 2.1.3.3
  carbamoyl phosphate + L-ornithine = L-citrulline + phosphate + H(+) [RHEA:19513]
  Location: Cytoplasm
  Function: Reversibly catalyzes the transfer of the carbamoyl group from carbamoyl phosphate (CP) to the N(epsilon) atom of ornithine (ORN) to produce L-citrulline.
